Organism: Arabidopsis thaliana
Source: AraCyc PMN 17

Reactions in order:
1. a 1,2-diacyl-sn-glycerol 3-diphosphate + H2O => a 1,2-diacyl-sn-glycerol 3-phosphate + phosphate + H+ (EC 3.6.1.75)
   enzyme: diacylglycerol diphosphate phosphatase, encoded by LPP2 (AT1G15080), LPP1 (AT2G01180); evidence: PMID 11278556. Note: Two isoforms of lipid phosphate phosphatase exist in Arabidopsis. The two isoforms take both a 1,2-diacyl-sn-glycerol 3-diphosphate (DGPP) and a 1,2-diacyl-sn-glycerol-3-phosphate as substrates. Isoform LPP1 has a preference of DGPP for substrate, whereas isoform LPP2 does not have preference over the two substrates [PMID 11278556].
   enzyme: diacylglycerol diphosphate phosphatase, encoded by AT3G18220
   follows step 5
2. a 1-phosphatidyl-1D-myo-inositol 4,5-bisphosphate + H2O => a 1,2-diacyl-sn-glycerol + D-myo-inositol (1,4,5)-trisphosphate + H+ (EC 3.1.4.11)
   enzyme: phospholipase C, encoded by AtPLC2, AtPLC1
   enzyme: phosphoinositide phospholipase C, encoded by AT5G58700, AT2G40116, AT5G58690, AT4G38530, AT4G34930, AT3G55940, AT3G47290, AT3G47220
   enzyme: phosphatidylinositol 4,5-bisphosphate lipase C, gene not recorded; activated by Ca2+, Mg2+; inhibited by Mn2+; evidence: PMID 1310875. Note: A phospholipase C was partially purified from highly purified wheat plasma membranes. The wheat phospholipase C acts on both phosphatidylinositol 4,5-bisphosphate, PI(4,5)P2, and phosphatidylinositol 4-phosphate (PI4P). The specific activities towards PI(4,5)P2 and PI4P were 10 umol/min/mg and 5 umol/min/mg, respectively. Phosphatidylinositol was not accepted as a substrate. The enzyme had an absolute requirement of Ca2+ for basal activity with both substrates. Mg2+ further enhanced the enzyme activities.
3. ATP + a 1,2-diacyl-sn-glycerol => H+ + a 1,2-diacyl-sn-glycerol 3-phosphate + ADP (EC 2.7.1.107)
   enzyme: diacylglycerol kinase (ATP), encoded by AT2G46090, AT5G07920, AT3G25850, AT5G57690, AT2G20900, AT2G18730, AT4G28130
   enzyme: diacylglycerol kinase, encoded by AT4G30340; activated by Triton X-100, Li+, sodium chloride; evidence: PMID 16081412. Note: The Arabidopsis genome contains 7 candidate diacylglycerol kinase (DAG kinase) genes. Two of them, AtDGK2 (At5G63770) and AtDGK7 (At4G30340) were characterized and shown for DAG kinase activities in vitro [PMID 16081412]. The specific activities of AtDGK2 and AtDGK7 were in the range of 0.5-3 pmol/min/ug. Both enzymes phosphorylated DAG species that are physiologically important in plants, including 1,2-dioleoyl-sn-glycerol, 1-palmitoyl-2-oleoyl-sn-glycerol, 1-oleoyl-2-palmitoyl-sn-glycerol, and 1-stearoyl-2-linoleoyl-sn-glycerol.
   enzyme: diacylglycerol kinase, gene not recorded; activated by a cardiolipin, an L-1-phosphatidyl-sn-glycerol, deoxycholate, Triton X-100, a phosphatidylinositol; evidence: PMID 16668739. Note: A diacylglycerol kinase (DAG kinase) activity was found in the plasma membrane fraction of cultured Catharanthus roseus cells [PMID 16668739]. The DAG kinase is an intrinsic membrane protein since no activity was found in the cytosol. DAG kinase activity was dependent on phospholipids, including negatively charged ones such as phosphatidylinositol and phosphatidylglycerol, as well as bisphosphatidylglycerol. Enzyme activity was also dependent on the presence of deoxycholate and Triton X-100. Maximum activity was achieved with an addition of a combination of phospholipid, deoxycholate and Triton X-100. The DAG kinase used both ATP and GTP equally well.
   enzyme: diacylglycerol kinase, encoded by AT5G63770; evidence: PMID 16081412. Note: The Arabidopsis genome contains 7 candidate diacylglycerol kinase (DAG kinase) genes. Two of them, AtDGK2 (At5G63770) and AtDGK7 (At4G30340) were characterized and shown for DAG kinase activities in vitro [PMID 16081412]. The specific activities of AtDGK2 and AtDGK7 were in the range of 0.5-3 pmol/min/ug. Both enzymes phosphorylated DAG species that are physiologically important in plants, including 1,2-dioleoyl-sn-glycerol, 1-palmitoyl-2-oleoyl-sn-glycerol, 1-oleoyl-2-palmitoyl-sn-glycerol, and 1-stearoyl-2-linoleoyl-sn-glycerol.
4. a phosphatidylcholine + H2O => a 1,2-diacyl-sn-glycerol 3-phosphate + choline + H+ (EC 3.1.4.4)
   enzyme: phospholipase D, encoded by PLD zeta (AT3G16785.1); activated by a 1-phosphatidyl-1D-myo-inositol 4,5-bisphosphate
   enzyme: phospholipase D, encoded by AT4G11840, AT1G52570, AT4G00240, AT4G11830, PLD alpha (AT3G15730.1), AT3G05630, AT5G25370
   enzyme: phospholipase D, encoded by PLD delta (AT4G35790.1); activated by Ca2+, oleate, a 1-phosphatidyl-1D-myo-inositol 4,5-bisphosphate
   enzyme: phospholipase D, encoded by PLD epsilon (AT1G55180); located in plasma membrane (sensu Viridiplantae)
   enzyme: phospholipase D, encoded by PLD gamma (AT4G11850.1); activated by an L-1-phosphatidylethanolamine, a 1-phosphatidyl-1D-myo-inositol 4,5-bisphosphate, Ca2+; inhibited by a neomycin
5. a 1,2-diacyl-sn-glycerol 3-phosphate + ATP <=> a 1,2-diacyl-sn-glycerol 3-diphosphate + ADP (EC 2.7.4)
   enzyme: phosphatidate kinase, gene not recorded; activated by Mg2+; inhibited by deoxycholate; evidence: PMID 12231900, 12232252. Note: A phosphatidate kinase (PA kinase) activity was detected from cell suspension cultures of Catharanthus roseus [PMID 12231900]. PA kinase activity was also detected from 16 other plant species, spanning across the entire plant kingdom. Interestingly, it was not detected in mammals. The PA kinase of Catharanthus roseus was partially purified and its properties were further characterized [PMID 12232252]. The kinase activity was very specific for phosphatidate. Neither lysophosphatidate nor other lipids tested was phosphorylated. Specific enzyme activities (in the range of 3-4 umol/min/mg) were comparable towards difference species of PA tested, including dipalmitoyl, distearoyl, dioleoyl, and 1-stearoyl-2-arachidonoyl PA.The enzyme accepted either ATP or GTP, with Km values of 12 and 18 uM, respectively. The enzyme activity depends on the presence of surfactants such as Triton X-100 or beta-octylglucoside.
   follows step 1, 3

Genes (40): LPP2, LPP4, PAP1, PLC2, PLC4, AT2G40116, PLC5, PLC1, AtPLC1, AT4G34930, AT3G55940, PLC8, PLC9, LCBK2, DGK1, AT3G25850, DGK7, DGK4, DGK5, DGK2, DGK3, DGK6, PLDP1, PLDGAMMA3, PLDALPHA2, PLDDELTA, PLDEPSILON, PLDBETA2, PLDGAMMA2, PLDGAMMA1, PLDALPHA1, PLDP2, PLDALPHA3, AT2G37820, AT1G20990, LPP3, PLDBETA1, AT4G38690, AT4G34920, AT1G13680

This is the pathway phosphatidate metabolism, as a signaling molecule

Identifier: PWY-7039
Pathway class: Phospholipid Biosynthesis
References: PMID 12231900, 16023886, 19394438, 16469533

Summary:
Supporting evidence for this pathway in Arabidopsis thaliana col: Enzyme(s) that catalyzes one or more of the key reactions in this pathway were predicted in Arabidopsis thaliana col. Summary from MetaCyc: 1,2-Diacyl-sn-glycerol-3-phosphate, often referred to as phosphatidate (PA), is a class of compounds consisting of a glycerol backbone, a (usually) saturated fatty acid bonded to carbon 1, a (usually) unsaturated fatty acid bonded to carbon 2, and a phosphate group esterified to carbon 3. PA is an intermediate in structural lipid biosynthesis (see superpathway of phospholipid biosynthesis II (plants) and diacylglycerol and triacylglycerol biosynthesis), and an important second messenger. In plants, PA is rapidly and transiently generated in response to a number of biotic (pathogens) and abiotic (such as cold and salt stress) stimulates (reviewed in [PMID 16023886]). Using a so-called differential labeling method, it was shown that there are two pathways, the phospholipase C and diacylglycerol kinase pathway (PLC pathway), and the phospholipase D pathway (PLD pathway), that generate PA as a signaling molecule in response to environmental signals (reviewed in [PMID 19394438]). In the PLC pathway, phosphatidylinositol-4,5-bisphosphate, derived from phosphatidylinositol, is converted to diacylglycerol which is rapidly phosphorylated to PA. In the PLD pathway, PA is directly formed from structural lipid phosphatidylcholine. The two pathways are differentially activated in response to different stimulates [PMID 16023886]. Once formed, PA can be further converted to diacylglycerol pyrophosphate (DGPP) by PA kinase (reviewed in [PMID 16469533]). This is a possible mechanism in PA attenuation. Interestingly, mammals do not seem to have PA kinase activity.
